Organism: Homo sapiens
Source: Ramilowski location, location

Members (114):
1. ACIN1, AFF2, AKAP17A, ALKBH5, ALYREF, APBB1, APEX1, CASC3, CBX4, CBY1, CCNL2, CDC5L, CDK12, CDK13, CIR1, CLK2, CLK3, COP1, CRNKL1, CSNK1A1, CXXC1, DDX39B, DDX3X, DDX42, DDX46, DGKQ, DYRK1A, EAF1, EAF2, EIF4A3, EIF4ENIF1, ELL, FAM76B, FRG1, FYTTD1, GATAD2A, GATAD2B, KMT2E, LUC7L3, MAGOH, MAML1, MAML2, MAML3, MBD1, MECOM, MEOX2, METTL3, NEK6, NOC3L, NONO
2. NSRP1, NXF1, OGG1, PATL1, PIAS1, PIAS2, PIN1, PIP5K1A, PLRG1, PNISR, PNN, POLDIP3, POU4F2, PPIG, PPIH, PPP1CC, PPP1R8, PRPF3, PRPF31, PRPF40B, PRPF6, PSKH1, PSPC1, PYHIN1, RBM11, RBM25, RBM27, RBM39, RBM4, RBM8A, RCHY1, RING1, RNF34, RNPS1, RREB1, SART3, SETD1A, SETD1B, SF3A3, SF3B1, SMNDC1, SON, SPOP, SRP54, SRRM1, SRRM2, SRSF1, SRSF10, SRSF2, SRSF4
3. SRY, SUMO1, THOC1, TIMM50, TOE1, TRIM22, TRIM69, TUT1, U2AF1, WBP4, WT1, ZC3H14, ZMIZ1, ZNF638

Category: nucleus speckle